Major signaling pathways by ncRNA in NAFLD/NASH as discussed in the text (Created with BioRender
Investigating the Role of Non-Coding RNA in Non-Alcoholic Fatty Liver Disease. Samar A. Zailaie, et al. Noncoding RNA. 2024 Feb;10(1). PMC10891858, F4

Regulation of major signaling pathways by ncRNA in NAFLD/NASH as discussed in the text (Created with BioRender.com)

Candidate Homo sapiens genes, from OCR of the figure and alias matching: MTOR, H19, NEAT1, APTR
